9(S)-HOT (cpd15042) in ModelSEED biochemistry

formula C18H29O3, charge -1, mass 293.0; SMILES CC/C=C\C/C=C\C=C\[C@@H](O)CCCCCCCC(=O)[O-]; InChIKey RIGGEAZDTKMXSI-MEBVTJQTSA-M

Synonyms: (9S)-(10E,12Z,15Z)-9-Hydroxyoctadecatri-10,12,15-enoic acid; (9S,10E,12Z,15Z)-9-hydroxyoctadeca-10,12,15-trienoic acid; (9S,10E,12Z,15Z)-9-hydroxyoctadecatrienoic acid; 9(S)-HOTrE; 9(S)-hydroxy-(10E,12Z,15Z)-octadeca-10,12,15-trienoate; 9-Hydroxy-10,12,15-octadecatrienoic acid; 9S-HOTrE

KEGG C16326; MetaCyc CPD-17614

Formed in:
- Linoleate + 9(S)-HPOT <=> 9(S)-HOT + 9,10-epoxy-12-cis-octadecenoate (rxn41566, EC 1.11.2.3)
- Linoleate + 9(S)-HPOT => Vernolic acid + 9(S)-HOT (rxn43028)